Automatic matches of the figure's words to Homo sapiens gene names (unchecked): CBL, GRB2, NF1, BRAF, MPL, CALR

Caption: Intracellular signaling through Ras/MAP Kinase and Jak/Stat pathways. Genes whose mutations have been found in MF are labeled with red bold font. Within this model, loss of function in NF1 and CBL; gain of function mutations in PTPN11 (encoding SHP2); and activating mutations in K/NRAS, lead to hyperactive Ras signaling [,]. JAK2 and MPL gain-of-function mutations result in hyperactive Jak/Stat signaling. Mutations in CALR, lastly, induce constitutive activation of Mpl and Jak/Stat signaling, particularly in myeloproliferative neoplasms []. Various small molecular inhibitors against targets in the Ras/MAPK pathway or JAK/Stat pathway are included in text boxes in red font [].
Paper: Exploring the Molecular Landscape of Myelofibrosis, with a Focus on Ras and Mitogen-Activated Protein (MAP) Kinase Signaling. Samuel B. Reynolds, et al. Cancers (Basel). 2023 Sep;15(18):4654. PMC10527328, F1
Pathway figure: Exploring the Molecular Landscape of Myelofibrosis, with a Focus on Ras and Mitogen-Activated Protein (MAP) Kinase Signaling
